MNXR184781: glutathione-S-conjugate glycine hydrolase

Reaction: glycine + gamma-L-glutamyl-L-cysteine = glutathione + H2O
Mass and charge balanced.
EC numbers: 3.4.17.25 (glutathione-S-conjugate glycine hydrolase)

The same reaction in each source database:
- MetaCyc RXN-19585: glutathione + H2O => gamma-L-glutamyl-L-cysteine + glycine
- ModelSEED rxn42753: H2O + GSH = Glycine + gamma-Glutamylcysteine
